Possible Homo sapiens genes, matched automatically to the figure's text: STAT2, BID, ATD, FRK, NPAT, MIA

Caption: The Kaposi sarcoma-associated herpesvirus infection pathway from KEGG. Reference pathway highlighted using red box shows that LANA is associated with p53 signaling pathway which confirms the predictable role of the ORF-73 protein in the KS associate marker protein.
Paper: Identification of AIDS-Associated Kaposi Sarcoma: A Functional Genomics Approach. Peng Zhang, et al. Front Genet. 2019;10:1376. PMC6992650, Figure 5
Pathway figure: Kaposi sarcoma-associated herpesvirus infection pathway from KEGG
